Curated chemical-gene interactions, Comparative Toxicogenomics Database
Organism: Canis lupus familiaris

Effects on cell and tissue processes:
- the compound results in decreased induction by virus of host autophagy, in Madin Darby Canine Kidney Cells (PMID 31765700)
- [the compound results in decreased induction by virus of host autophagy] which results in decreased expression of ATG5 protein, in Madin Darby Canine Kidney Cells (PMID 31765700)
- [the compound results in decreased induction by virus of host autophagy] which results in decreased expression of MAP1LC3B protein, in Madin Darby Canine Kidney Cells (PMID 31765700)
- the compound results in decreased viral process, in Madin Darby Canine Kidney Cells (PMID 31765700)
- the compound results in decreased viral RNA genome replication, in Madin Darby Canine Kidney Cells (PMID 31765700)

Compound: isoquercitrin (MeSH C016527)
